SERPINA1-CTSG complex

Organism: Homo sapiens

Subunits:
Cathepsin G (CTSG, UniProt P08311), EC 3.4.21.20. Serine protease with trypsin- and chymotrypsin-like specificity. Cleaves complement C3. Has antibacterial activity against the Gram-negative bacterium P.aeruginosa, antibacterial activity is inhibited by LPS from P.aeruginosa, Z-Gly-Leu-Phe-CH2Cl and phenylmethylsulfonyl fluoride.
Alpha-1-antitrypsin (SERPINA1, UniProt P01009). Inhibitor of serine proteases. Its primary target is elastase, but it also has a moderate affinity for plasmin and thrombin. Irreversibly inhibits trypsin, chymotrypsin and plasminogen activator. The aberrant form inhibits insulin-induced NO synthesis in platelets, decreases coagulation time and has proteolytic activity against insulin and plasmin.